Pathway figure: IL-37 can inhibit the expression of proinflammatory cytokines
Paper: Novel Treatments Targeting the Dysregulated Cell Signaling Pathway during Sepsis. Justin H. Franco, et al. J Cell Signal. ;2(4):228-234. PMC8725530, F3
Possible Homo sapiens genes, matched automatically to the figure's text: NECTIN1, NR1I2, ATP6AP2, IL37, NFKB1, SMAD3

Caption: When released from stimulated macrophages, IL-37 will bind to SMAD3 and downregulate the expression of proinflammatory cytokines. Abbreviations: IL-37: Interleukin 37; SMAD3: Small Mothers against Decapentaplegic family member 3. This figure was created with BioRender.com
